UMP biosynthesis via de novo pathway in Brevibacillus brevis (strain 47 / JCM 6285 / NBRC 100599)

Class: Pyrimidine metabolism

Sub-pathway: (S)-dihydroorotate from bicarbonate
Step 3 of 3: Dihydroorotase, gene pyrC (BBR47_37730), UniProt C0ZG41, EC 3.5.2.3
  (S)-dihydroorotate + H2O = N-carbamoyl-L-aspartate + H(+) [RHEA:24296]
  Cofactors: Zn(2+)
  Evidence for the pathway: by sequence model
